Relations of Homo sapiens PPEF2 in Comparative Toxicogenomics Database, through Pathway Commons
Pathway Commons computed the links between genes from records about chemicals. Many just mean that two genes share a chemical or a treatment in the cited papers.

PPEF2 is affected by CGP 52608 [PMID 28238834]; aflatoxin B1 [PMID 30157460]; aristolochic acid A [PMID 33212167]; benzo[a]pyrene [PMID 27901495]; niclosamide [PMID 36318118]; vanadyl sulfate [PMID 16330358].
PPEF2 is in a complex with RORA.